# AP-4 Adaptor complex
Organism: Homo sapiens
Complex Portal accession: CPX-5151
Also called: AP-4 complex; Adaptor protein complex 4
Assembly: Heterotetramer

Adaptor complex that forms a non clathrin-associated coat on vesicles departing the trans-Golgi network (TGN) and may be involved in the targeting of proteins from the trans-Golgi network to the endosomal-lysosomal system. AP-4 is involved in the recognition and binding of tyrosine-based sorting signals found in the cytoplasmic part of cargos, but may also recognize other types of sorting signal. AP-4 is expressed at lower levels compared to AP-1, -2 and -3 complexes, however its expression is acutely sensitive to disturbances in clathrin-mediated trafficking, and seems to be upregulated as a compensatory mechanism. Mutation in genes coding for AP-4 subunits are found in patients affected by spasticity, intellectual disability, microcephaly and cerebral palsy.

Properties: Member of the adaptor protein (AP) complex family, which includes AP-1, AP-2, AP-3, AP-4 and AP-5 complex. All AP complexes are made of four different types of adaptin chains: one small sigma chain; one medium mu chain; and two large chains, a beta and gamma in AP-1, alpha in AP-2, delta in AP-3, epsilon in AP-4 and zeta in AP-5. AP complexes also share similar structure, constituted of an 90 x 70 x 70 A globular core or head flanked by two approximately 30 A globular appendages or ears. The stalk or hinge that joins the head to the ears is thought to be flexible because the disposition of the ears with respect to the head can vary.

Gene Ontology: trans-Golgi network (GO:0005802); AP-4 adaptor complex (GO:0030124); vesicle-mediated transport (GO:0016192); cargo adaptor activity (GO:0140312)

Components:
- AP4M1 (AP-4 complex subunit mu-1, UniProt O00189), 1 copy
- AP4E1 (AP-4 complex subunit epsilon-1, UniProt Q9UPM8), 1 copy
- AP4S1 (AP-4 complex subunit sigma-1, UniProt Q9Y587), 1 copy
- AP4B1 (AP-4 complex subunit beta-1, UniProt Q9Y6B7), 1 copy

Disease: Microcephaly [MONDO:0001149]: A congenital or acquired developmental disorder in which the circumference of the head is smaller than normal for the person's age and sex.; Intellectual disability [HP:0001249]: Subnormal intellectual functioning which originates during the developmental period. Intellectual disability, previously referred to as mental retardation, has been defined as an IQ score below 70.; Cerebral palsy [EFO:1000632]: A group of disorders affecting the development of movement and posture, often accompanied by disturbances of sensation, perception, cognition, and behavior. It results from damage to the fetal or infant brain.; Spasticity [HP:0001257]: A motor disorder characterized by a velocity-dependent increase in tonic stretch reflexes with increased muscle tone, exaggerated (hyperexcitable) tendon reflexes.
Evidence: biological system reconstruction evidence based on inference from background scientific knowledge used in manual assertion (ECO:0005547)
References: PMID 23167973, PMID 10436028, PMID 10611976